Restimulation-induced T cell death through NTB-A/SAP signaling pathway is impaired in tuberculosis patients with depressed immune responses
Restimulation-induced T cell death through NTB-A/SAP signaling pathway is impaired in tuberculosis patients with depressed immune responses. Rodrigo E. Hernández Del Pino, et al. Immunol Cell Biol. 2017 Sep;95(8):716-728. PMC5595630, F6

In Healthy Donors (HD, left panel) and High Responder Tuberculosis patients (HR TB, left panel), SAP is associated with NTB-A, dislodging SHP-1 and inducing the expression of target genes such as FASL, increasing the TCR signal strength that triggers the RICD process after TCR restimulation. The exclusion of FYNT and the involvement of proteins like IL-2 and its receptor CD25, ensure the homeostasis of T cells in response to M. tuberculosis. On the other hand, Low Responder Tuberculosis patients (LR TB, right panel) suppress the induction of apoptosis by the recruitment of FYNT to NTB-A cytoplasmic tail. This association abrogates NTB-A signaling to sustain the viability of T cells. Furthermore, cellular FLICE-like inhibitory protein could lead to an inhibition of FAS receptor as a consequence of the low expression of IL-2. Similar to LR TB, SAP-deficient T cells of XLP patients show a resistance to RICD, inhibiting NTB-A signaling and allowing cells to escape from apoptosis. Solid arrows represent regulation based on experimental evidence; dotted arrows represent inferred regulation.
